A biochemical reaction

Equation:
Dimethylallyl diphosphate + 3 Isopentenyl diphosphate <=> 3 Diphosphate + Nerylneryl diphosphate

Compounds:
- Diphosphate (C00013, H4P2O7)
- Isopentenyl diphosphate (C00129, C5H12O7P2)
- Dimethylallyl diphosphate (C00235, C5H12O7P2)
- Nerylneryl diphosphate (C21784)

Substrate-product pairs:
- Isopentenyl diphosphate / Nerylneryl diphosphate (RC00279)

This reaction is dimethylallyl-diphosphate:isopentenyl-diphosphate cistransferase (adding 3 isopentenyl units).
KEGG reaction R11940

Enzymes:
- nerylneryl diphosphate synthase (EC 2.5.1.142)

Comment:
- three-step reaction (see R01659+R12638+R12639)

Cross-references:
- RHEA: 55523
